UBLCP1 (Homo sapiens): relations recorded in Comparative Toxicogenomics Database
This database curates links between chemicals and genes. Its gene-to-gene pairs are inferred by rule, often only because both genes are linked to the same chemical, so the cited papers may not show a direct effect.

UBLCP1 has its expression controlled by FGF2 [PMID 37664457].
UBLCP1 has its state changed by OGA.
UBLCP1 is affected by Arsenic [PMID 25304211]; Bisphenol B [PMID 34186270]; CGP 52608 [PMID 28238834]; Delta(9)-tetrahydrocannabinol [PMID 29691375]; Lactic Acid [PMID 30851411]; Resveratrol [PMID 23557933]; aflatoxin M1 [PMID 30928695]; aristolochic acid A [PMID 33212167]; atrazine [PMID 22378314]; benzo[a]pyrene [PMID 27901495, 33278487]; benzo[a]pyrene diol epoxide I [PMID 19150397, 20382639]; bisphenol F [PMID 34186270]; clorgyline [PMID 19691856]; cobalt dichloride [PMID 19320972]; copper(II) sulfate [PMID 20599845]; dicrotophos [PMID 28302478]; doxorubicin [PMID 29803840]; enzyme inhibitor [PMID 23301498]; indometacin [PMID 16984733]; ivermectin [PMID 32959892]; perfluorooctane-1-sulfonic acid [PMID 27153767]; sunitinib [PMID 31533062]; valproic acid [PMID 25979313, 29154799].
UBLCP1 is in a complex with RORA.